Type: protein
Organism: Homo sapiens

Targets:
1. [this protein] up-regulates the activity of RAB8A by phosphorylation at Thr72. PMID 32227113
2. [this protein] up-regulates [this protein] by phosphorylation at Thr190. PMID 17046825
3. [this protein] up-regulates STK38 by phosphorylation at Thr444. PMID 16314523
4. [this protein] up-regulates STK38L by phosphorylation at Thr442. PMID 16314523
5. [this protein] up-regulates the activity of TAOK1 by phosphorylation. PMID 25456499
6. [this protein] down-regulates the activity of PTPN12 by phosphorylation. PMID 26910843

Regulator: STK24
Identifier: Q9Y6E0
Protein name: Serine/threonine-protein kinase 24